Target: URB2
Organism: Homo sapiens
Identifier: Q14146
Protein name: Unhealthy ribosome biogenesis protein 2 homolog

Regulation collected from pathway and interaction resources:
1. AR (Androgen receptor) regulates transcription of URB2 [HTRIdb; PMID 20610535]
2. Binding partners, no direction known: LMNA [HPRD, Lit-BM-17; PMID 15265697]

Intercellular roles and location: intracellular, transmembrane